Paper: PMC8038376
Pathway figure: Synthesis and Biological Screening of New Cyano-Substituted Pyrrole Fused (Iso)Quinoline Derivatives
